Model for CUL-6-mediated degradation of HSP-90
CUL-6/cullin ubiquitin ligase-mediated degradation of HSP-90 by intestinal lysosomes promotes thermotolerance. Mario Bardan Sarmiento, et al. Cell Rep. 2024 Jul 5;43(6). PMC11238739, F6

The cullin CUL-6 is upregulated as part of the IPR, a novel stress response pathway. HSP-90 is a substrate of the CUL-6 ubiquitin ligase complex and is degraded in the lysosome. The degradation of HSP-90 improves survival after heat shock stress, or thermotolerance. When the IPR is activated, upregulated expression of CUL-6 leads to increased trafficking of HSP-90 to the lysosome, resulting in higher thermotolerance relative to an inactive IPR state
